EC 1.1.1.B52: 3-quinuclidinone reductase (NADH) (BRENDA)
Synonyms: 3-quinuclidinone reductase, alcohol dehydrogenase, ArQR, AtQR, BacC, NADHdependent 3-quinuclidionone reductase, QNR

Hou, F.; Miyakawa, T.; Takeshita, D.; Kataoka, M.; Uzura, A.; Nagata, K.; Shimizu, S.; Tanokura, M. Expression, purification, crystallization and X-ray analysis of 3-quinuclidinone reductase from Agrobacterium tumefaciens (2012), Acta Crystallogr. Sect. F, 68, 1237-1239.
Organisms: Agrobacterium tumefaciens
Protein: G1K3P5
Cofactors: NADH
Crystal structure: sitting-drop vapour-diffusion method at 20°C. Crystals are obtained using a reservoir solution containing PEG 3350 as a precipitant. X-ray diffraction data are collected to 1.72 A resolution. The crystal belongs to space group P2(1), with unit-cell parameters a = 62.0, b = 126.4, c = 62.0 A, beta = 110.5, and is suggested to contain four molecules in the asymmetric unit
Cloning: overexpressed in Escherichia coli
Names used: AtQR

Isotani, K.; Kurokawa, J.; Suzuki, F.; Nomoto, S.; Negishi, T.; Matsuda, M.; Itoh, N. Gene cloning and characterization of two NADH-dependent 3-quinuclidinone reductases from Microbacterium luteolum JCM 9174 (2012), Appl. Environ. Microbiol., 79, 1378-1384.
Organisms: Microbacterium luteolum, Microbacterium luteolum JCM 9174
Protein: KV395_16815 (L8B2H6) [Microbacterium luteolum, Microbacterium luteolum JCM 9174]
Substrates and products: 2-acetylpyridine + NADH + H+ -> ? (activity is 16.8% compared to the activity with 3-quinuclidinone, 3-quinuclidinone reductase BacC) [Microbacterium luteolum, Microbacterium luteolum JCM 9174]; 3-quinuclidinone + NADH + H+ -> (R)-3-quinuclidinol + NAD+ (3-quinuclidinone (5% w/v, 313 mM) is reduced to (R)-3-quinuclidinol with a molar conversion yield of 100% by 3-quinuclidinone reductase QNR. The optical purity is above 99.9%. No activity with NADPH. The enzyme is strictly specific for 3-quinuclidinone and shows no activity toward several ketones, including tropinone) [Microbacterium luteolum, Microbacterium luteolum JCM 9174]; 3-quinuclidinone + NADH + H+ -> (R)-3-quinuclidinol + NAD+ (3-quinuclidinone (5% w/v, 313 mM) is reduced to (R)-3-quinuclidinol with a molar conversion yield of 94% bei 3-quinuclidinone reductase BacC. The optical purity is above 99.9%. No activity with NADPH) [Microbacterium luteolum, Microbacterium luteolum JCM 9174]; 7-oxabicyclo[4.1.0]heptan-2-one + NADH + H+ -> ? (activity is 27.8% compared to the activity with 3-quinuclidinone, 3-quinuclidinone reductase BacC) [Microbacterium luteolum, Microbacterium luteolum JCM 9174]
Cofactors: NADH (no activity with NADPH, 3-quinuclidinone reductase BacC) [Microbacterium luteolum]; NADH (no activity with NADPH, 3-quinuclidinone reductase QNR) [Microbacterium luteolum]
KM: 0.02 mM for NADH (pH 7.0, 25°C, 3-quinuclidinone reductase QNR) [Microbacterium luteolum]; 0.03 mM for NADH (pH 7.0, 25°C, 3-quinuclidinone reductase BacC) [Microbacterium luteolum]; 6.5 mM for 3-quinuclidinone (pH 7.0, 25°C, 3-quinuclidinone reductase QNR) [Microbacterium luteolum]; 13.8 mM for 3-quinuclidinone (pH 7.0, 25°C, 3-quinuclidinone reductase BacC) [Microbacterium luteolum]
Specific activity: 0.5 µmol/min/mg (pH 7.0, 25°C, 3-quinuclidinone reductase BacC) [Microbacterium luteolum]; 8.4 µmol/min/mg (pH 7.0, 25°C) [Microbacterium luteolum]
Subunits: dimer (2 * 32600, SDS-PAGE, 3-quinuclidinone reductase BacC) [Microbacterium luteolum]; trimer (3 * 30600, SDS-PAGE, 3-quinuclidinone reductase QNR) [Microbacterium luteolum]
Molecular weight: 30600 Da (3 * 30600, SDS-PAGE, 3-quinuclidinone reductase QNR) [Microbacterium luteolum]; 32600 Da (2 * 32600, SDS-PAGE, 3-quinuclidinone reductase BacC) [Microbacterium luteolum]; 72000 Da (gel filtration, 3-quinuclidinone reductase BacC) [Microbacterium luteolum]; 94000 Da (gel filtration, 3-quinuclidinone reductase QNR) [Microbacterium luteolum]
pH optimum: 7-8 (3-quinuclidinone reductase QNR) [Microbacterium luteolum]; 7 (3-quinuclidinone reductase BacC) [Microbacterium luteolum]
Temperature optimum: 25 °C (assay at) [Microbacterium luteolum]
Cloning: expression in Escherichia coli. The gene is fused with the His6 tag and thrombin recognition sequence at the N-terminus under the control of the T7 promoter, 3-quinuclidinone reductase BacC [Microbacterium luteolum]; expression in Escherichia coli. The gene is fused with the His6 tag and thrombin recognition sequence at the N-terminus under the control of the T7 promoter, 3-quinuclidinone reductase QNR [Microbacterium luteolum]
Purification: 3-quinuclidinone reductase QNR [Microbacterium luteolum]
Application: pharmacology (stereospecific production of (R)-3-quinuclidinol, an important chiral building block for the synthesis of various pharmaceuticals) [Microbacterium luteolum]; synthesis (stereospecific production of (R)-3-quinuclidinol, an important chiral building block for the synthesis of various pharmaceuticals) [Microbacterium luteolum]
Names used: BacC [Microbacterium luteolum]; BacC (bacC isolated from Microbacterium luteolum shows 99.9% identity (100% amino acid identity) with the putative oxidoreductase gene bacC of the bacilysin biosynthetic gene cluster derived from Bacillus subtilis, suggesting that bacC is horizontally transferred from Bacillus species) [Microbacterium luteolum]; QNR [Microbacterium luteolum]

Hou, F.; Miyakawa, T.; Kataoka, M.; Takeshita, D.; Kumashiro, S.; Uzura, A.; Urano, N.; Nagata, K.; Shimizu, S.; Tanokura, M. Structural basis for high substrate-binding affinity and enantioselectivity of 3-quinuclidinone reductase AtQR (2014), Biochem. Biophys. Res. Commun., 446, 911-915.
Organisms: Agrobacterium tumefaciens
Protein: G1K3P5
Cofactors: NADH
Variants: D40A (no activity); E197A (no activity); R196A (activity is 76% compared to activity of wild-type enzyme); Y216V (activity is 31% compared to activity of wild-type enzyme)
pH optimum: 7 (assay at)
Temperature optimum: 37 °C (assay at)
Stability: NADH contributes to the stability of the alpha7 helix of the enzyme
Crystal structure: crystallized under a reservoir solution condition of 0.2 M ammonium acetate, 0.1 M HEPES pH 8.5 and 24% (w/v) PEG3350
Cloning: overexpressed as a fusion protein with an N-terminal His6 tag in Eschrichia coli Rosetta(DE3)
Application: pharmacology (stereospecific production of (R)-3-quinuclidinol, an important chiral building block for the synthesis of various pharmaceuticals); synthesis (stereospecific production of (R)-3-quinuclidinol, an important chiral building block for the synthesis of various pharmaceuticals)
Names used: AtQR

Isotani, K.; Kurokawa, J.; Itoh, N. Production of (R)-3-quinuclidinol by E. coli biocatalysts possessing NADH-dependent 3-quinuclidinone reductase (QNR or bacC) from Microbacterium luteolum and Leifsonia alcohol dehydrogenase (LSADH) (2012), Int. J. Mol. Sci., 13, 13542-13553.
Organisms: Microbacterium luteolum, Microbacterium luteolum JCM 9174
Protein: KV395_16815 (L8B2H6) [Microbacterium luteolum, Microbacterium luteolum JCM 9174]
Substrates and products: 3-quinuclidinone + NADH + H+ -> (R)-3-quinuclidinol + NAD+ (under the optimized conditions, (R)-(-)-3-quinuclidinolis synthesized from 3-quinuclidinone (15% w/v, 939 mM) gives a conversion yield of 100% for the immobilized enzyme. The optical purity of the (R)-(-)-3-quinuclidinol produced by the enzymatic reactions is above 99.9%) [Microbacterium luteolum, Microbacterium luteolum JCM 9174]
Cofactors: NADH [Microbacterium luteolum]
pH optimum: 7 (assay at) [Microbacterium luteolum]
Temperature optimum: 25 °C (assay at) [Microbacterium luteolum]
Application: pharmacology (stereospecific production of (R)-3-quinuclidinol, an important chiral building block for the synthesis of various pharmaceuticals. The 3-quinuclidinone reductase and Leifsonia sp. alcohol dehydrogenase genes are efficiently expressed in Escherichia coli cells. A number of constructed Echerichia coli biocatalysts (intact or immobilized) are applied to the resting cell reaction and optimized. Under the optimized conditions, (R)-(-)-3-quinuclidinolis synthesized from 3-quinuclidinone (15% w/v, 939 mM) giving a conversion yield of 100% for the immobilized enzyme. The optical purity of the (R)-(-)-3-quinuclidinol produced by the enzymatic reactions is above 99.9%) [Microbacterium luteolum]; synthesis (stereospecific production of (R)-3-quinuclidinol, an important chiral building block for the synthesis of various pharmaceuticals. The 3-quinuclidinone reductase and Leifsonia sp. alcohol dehydrogenase genes are efficiently expressed in Escherichia coli cells. A number of constructed Echerichia coli biocatalysts (intact or immobilized) are applied to the resting cell reaction and optimized. Under the optimized conditions, (R)-(-)-3-quinuclidinolis synthesized from 3-quinuclidinone (15% w/v, 939 mM) giving a conversion yield of 100% for the immobilized enzyme. The optical purity of the (R)-(-)-3-quinuclidinol produced by the enzymatic reactions is above 99.9%) [Microbacterium luteolum]
Names used: QNR [Microbacterium luteolum]

Zhang, W.X.; Xu, G.C.; Huang, L.; Pan, J.; Yu, H.L.; Xu, J.H. Highly efficient synthesis of (R)-3-quinuclidinol in a space-time yield of 916 g L(-1) d(-1) using a new bacterial reductase ArQR (2013), Org. Lett., 15, 4917-4919.
Organisms: Agrobacterium tumefaciens
Protein: G1K3P5
Substrates and products: 3-quinuclidinone + NADH + H+ -> (R)-3-quinuclidinol + NAD+ (high activity and excellent enantioselectivity)
KM: 0.4 mM for 3-quinuclidinone (pH 7.0, temperature not specified in the publication)
kcat/KM: 290 mM-1 s-1 for 3-quinuclidinone (pH 7.0, temperature not specified in the publication)
Cloning: expression in Escherichia coli
Application: pharmacology (stereospecific production of (R)-3-quinuclidinol, an important chiral building block for the synthesis of various pharmaceuticals, high yield of (R)-3-quinuclidinol up to 916 g/L * d using a bioreduction approach); synthesis (stereospecific production of (R)-3-quinuclidinol, an important chiral building block for the synthesis of various pharmaceuticals, high yield of (R)-3-quinuclidinol up to 916 g/L * d using a bioreduction approach)
Names used: ArQR

Spickermann, D.; Hausmann, S.; Degering, C.; Schwaneberg, U.; Leggewie, C. Engineering of highly selective variants of Parvibaculum lavamentivorans alcohol dehydrogenase (2014), ChemBioChem, 15, 2050-2052.
Organisms: Parvibaculum lavamentivorans
Substrates and products: 3-quinuclidinone + NADH + H+ -> (R)-3-quinuclidinol + NAD+ (product: 84% ee, 62% conversion after 22 h); enzyme is an alcohol dehydrogenase, reaction of EC 1.1.1.1
Variants: A158A/N162P (96.8% enantiomeric excess for (R)-3-quinuclidinol production, 82% conversion); A158D/N162G (96.5% enantiomeric excess for (R)-3-quinuclidinol production, 87% conversion); A158D/N162Q (95.8% enantiomeric excess for (R)-3-quinuclidinol production, 79% conversion); A158H/N162G/K202Q/L224W (mutations increase the enantiomeric excess for (R)-3-quinuclidinol production from 84.3% (wild-type) to 99% and concomitantly to enhance conversion by 43.5%); A158H/N162P (98.1% enantiomeric excess for (R)-3-quinuclidinol production, 95% conversion); A158K/N162M (97.6% enantiomeric excess for (R)-3-quinuclidinol production, 98% conversion); K202N/L224M (89.7% enantiomeric excess for (R)-3-quinuclidinol production, 90% conversion); K202Q/L224W (95.5% enantiomeric excess for (R)-3-quinuclidinol production, 82% conversion); K202R/L224W (94.7% enantiomeric excess for (R)-3-quinuclidinol production, 91% conversion); K202S/L224Y (89.5% enantiomeric excess for (R)-3-quinuclidinol production, 82% conversion); N162A (93.8% enantiomeric excess for (R)-3-quinuclidinol production, 91% conversion)
Names used: alcohol dehydrogenase

Isotani, K.; Kurokawa, J.; Suzuki, F.; Nomoto, S.; Negishi, T.; Matsuda, M.; Itoh, N. Gene cloning and characterization of two NADH-dependent 3-quinuclidinone reductases from Microbacterium luteolum JCM 9174 (2013), Appl. Environ. Microbiol., 79, 1378-1384 .
Organisms: Microbacterium luteolum, Microbacterium luteolum JCM 9174
Protein: KV395_16815 (L8B2H6) (i.e. Aureobacterium luteolum) [Microbacterium luteolum, Microbacterium luteolum JCM 9174]
Natural substrates and products: 3-quinuclidinone + NADH + H+ => (R)-3-quinuclidinol + NAD+ [Microbacterium luteolum, Microbacterium luteolum JCM 9174]
Substrates and products: 2-acetylpyridine + NADH + H+ -> ? + NAD+ (16.8% of the activity with 3-quinuclidinone) [Microbacterium luteolum, Microbacterium luteolum JCM 9174]; 3-quinuclidinone + NADH + H+ => (R)-3-quinuclidinol + NAD+ (over 99.9% enantiomeric excess) [Microbacterium luteolum, Microbacterium luteolum JCM 9174]; 7-oxabicyclo[4.1.0]heptan-2-one + NADH + H+ -> ? + NAD+ (27.8% of the activity with 3-quinuclidinone) [Microbacterium luteolum]; the enzyme shows narrow substrate specificity and high stereoselectivity for the reduction of 3-quinuclidinone to (R)-3-quinuclidinol. No activity with (R)-3-quinuclidinol, 2-acetylpyridine, and 7-oxabicyclo[4.1.0]heptan-2-one, as well as with 2-propanol, acetone, acetophenone, 2,2,2-trifluoroacetophenone, 3-methylene-2-norbornanone, ethyl pyruvate, ethyl acetoacetate, 4-hydroxy-1-cyclohexanecarboxylic acid delta-lactone, verbenone, tropinone, 6-hydroxytropinone, 2-azabicyclo[2,2,1]hept-5-en-3-one, 1-methyl-4-piperidone, 3-acetylpyridine, 4-acetylpyridine, cyclohexanone, 2-methylcyclohexanone, 3-methylcyclohexanone, and tetrahydrothiopyran-4-one [Microbacterium luteolum, Microbacterium luteolum JCM 9174]; the enzyme shows narrow substrate specificity and high stereoselectivity for the reduction of 3-quinuclidinone to (R)-3-quinuclidinol. No activity with (R)-3-quinuclidinol, 2-propanol, acetone, acetophenone, 2,2,2-trifluoroacetophenone, 3-methylene-2-norbornanone, ethyl pyruvate, ethyl acetoacetate, 4-hydroxy-1-cyclohexanecarboxylic acid delta-lactone, verbenone, tropinone, 6-hydroxytropinone, 2-azabicyclo[2,2,1]hept-5-en-3-one, 1-methyl-4-piperidone, 3-acetylpyridine, 4-acetylpyridine, cyclohexanone, 2-methylcyclohexanone, 3-methylcyclohexanone, and tetrahydrothiopyran-4-one [Microbacterium luteolum, Microbacterium luteolum JCM 9174]
Cofactors: NADH [Microbacterium luteolum]
KM: 0.02 mM for NADH (recombinant enzyme, pH 7.0, 25°C) [Microbacterium luteolum]; 0.03 mM for NADH (recombinant enzyme, pH 7.0, 25°C) [Microbacterium luteolum]; 6.5 mM for 3-quinuclidinone (recombinant enzyme, pH 7.0, 25°C) [Microbacterium luteolum]; 13.8 mM for 3-quinuclidinone (recombinant enzyme, pH 7.0, 25°C) [Microbacterium luteolum]
Function: evolution (the enzyme belongs to the short-chain alcohol dehydrogenase/reductase (SDR) family) [Microbacterium luteolum]
pH optimum: 7-8 [Microbacterium luteolum]; 7 [Microbacterium luteolum]
pH range: 5.5-8.5 (activity range, profile overview) [Microbacterium luteolum]; 5.5-9.5 (activity range, profile overview) [Microbacterium luteolum]
Temperature optimum: 25 °C (assay at) [Microbacterium luteolum]
Cloning: gene bacC, library construction, DNA and amino acid sequence determination and analysis, recombinant expression of His-tagged enzyme in Escherichia coli [Microbacterium luteolum]; gene qnr, library construction, DNA and amino acid sequence determination and analysis, recombinant expression of His-tagged enzyme in Escherichia coli [Microbacterium luteolum]
Purification: native enzyme by anion exchange chromatography, dialysis, hydrophobic interaction chromatography, and dialysis, recombinant His-tagged enzyme from Escherichia coli 1.7fold by nickel affinity chromatography and ultrafiltration [Microbacterium luteolum]; native enzyme by anion exchange chromatography, dialysis, hydrophobic interaction chromatography, and dialysis, recombinant His-tagged enzyme from Escherichia coli 2.4fold by nickel affinity chromatography and ultrafiltration [Microbacterium luteolum]
Application: synthesis ((R)-3-quinuclidinol is a valuable intermediate for pharmaceuticals. The enzyme can be used for the synthesis of the enantiopure compound) [Microbacterium luteolum]
Names used: 3-quinuclidinone reductase [Microbacterium luteolum]; BacC [Microbacterium luteolum]; QNR [Microbacterium luteolum]

Hou, F.; Miyakawa, T.; Kataoka, M.; Takeshita, D.; Kumashiro, S.; Uzura, A.; Urano, N.; Nagata, K.; Shimizu, S.; Tanokura, M. Structural basis for high substrate-binding affinity and enantioselectivity of 3-quinuclidinone reductase AtQR (2014), Biochem. Biophys. Res. Commun., 446, 911-915 .
Organisms: Agrobacterium tumefaciens
Protein: G1K3P5
Natural substrates and products: 3-quinuclidinone + NADH + H+ -> (R)-3-quinuclidinol + NAD+ (stereospecific reduction of 3-quinuclidinone)
Cofactors: NADH (three NADH-bound protomers and one NADH-free protomer form a tetrameric structure in an asymmetric unit of crystals. NADH not only acts as a proton donor, but also contributes to the stability of the alpha7 helix. NADH is located in a deep cleft of the large domain and bound at the C-terminal end of the beta-sheet. The adenosine moiety of NADH is bound to a pocket formed by Gly16, Leu41, Val62, Asp63, Val64, Thr65, Ala91, Val93, and Val113. Residue Asp40 plays an important role in binding to NADH)
Function: evolution (AtQR has all three catalytic residues of the short-chain dehydrogenases/reductases family and the hydrophobic wall for the enantioselective reduction of 3-quinuclidinone); the alpha7 helix is a unique and functionally significant part of AtQR and is related to form a deep catalytic cavity, it is stabilized by NADH. An additional residue on the a7 helix, Glu197, exists near the active site of AtQR. This acidic residue is considered to form a direct interaction with the amine part of 3-quinuclidinone, which contributes to substrate orientation and enhancement of substrate-binding affinity. Glu197 is an indispensable residue for the enzyme activity. Asp40 plays an important role in binding to NADH. Glu197 may be the key residue for enhancing the substrate-binding affinity. Structure-function anaysis and enantioselectivity, overview.
Variants: D40A (site-directed mutagenesis, inactive mutant); E197A (site-directed mutagenesis, inactive mutant); R196A (site-directed mutagenesis, the mutant shows 34% reduced activity compared to the wild-type enzyme); Y216V (site-directed mutagenesis, the mutant shows 69% reduced activity compared to the wild-type enzyme)
Subunits: tetramer (three NADH-bound protomers and one NADH-free protomer form a tetrameric structure in an asymmetric unit of crystals, quaternary structure of AtQR, overview)
pH optimum: 7 (assay at)
Temperature optimum: 37 °C (assay at)
Crystal structure: purified recombinant His-tagged enzyme, enzyme AtQR and 2 mM NADH are crystallized from a reservoir solution containing of 0.2 M ammonium acetate, 0.1 M HEPES, pH 8.5, and 24% w/v PEG 3350, X-ray diffraction structure determination and analysis at 1.72 A resolution. Three NADH-bound protomers and one NADH-free protomer form a tetrameric structure in an asymmetric unit of crystals. NADH not only acts as a proton donor, but also contributes to the stability of the alpha7 helix. Molecular replacement using structure of meso-2,3-butanediol dehydrogenase, PDB ID 1GEG, from Klebsiella pneumoniae as template
Cloning: recombinant expression of N-terminally His6-tagged enzyme in Eschrichia coli strain Rosetta(DE3)
Purification: recombinant N-terminally His6-tagged enzyme from Eschrichia coli strain Rosetta(DE3) by nickel affinity and anion exchange chromatography, and gel filtration
Names used: 3-quinuclidinone reductase; AtQR; NADHdependent 3-quinuclidionone reductase